MNXR117605: RXN-12520.c

Reaction: a (3E,5Z)-dienoyl-CoA (MNXM13092) = a (2E,4E)-(5,6-saturated)-dienoyl-CoA (MNXM729024)
Not balanced or not checked.
Compounds:
- a (3E,5Z)-dienoyl-CoA (MNXM13092; chebi:85110), C27H37N7O17P3S*, charge -4, SMILES [*]/C=C\C=C\CC(=O)SCCNC(=O)CCNC(=O)[C@H](O)C(C)(C)COP(=O)([O-])OP(=O)([O-])OC[C@H]1O[C@@H](N2C=NC3=C2N=CN=C3N)[C@H](O)[C@@H]1OP(=O)([O-])[O-]
- a (2E,4E)-(5,6-saturated)-dienoyl-CoA (MNXM729024; chebi:85111), C27H37N7O17P3S*, charge -4, SMILES [*]C/C=C/C=C/C(=O)SCCNC(=O)CCNC(=O)[C@H](O)C(C)(C)COP(=O)([O-])OP(=O)([O-])OC[C@H]1O[C@@H](N2C=NC3=C2N=CN=C3N)[C@H](O)[C@@H]1OP(=O)([O-])[O-]
EC numbers: 5.3.3.-; 5.3.3.21 (Delta(3,5)-Delta(2,4)-dienoyl-CoA isomerase)

The same reaction in each source database:
- MetaCyc RXN-12520: a (3E,5Z)-alka-3,5-dienoyl-CoA => a (2E,4E)-2,4-dienoyl-CoA
- Rhea 45240: a (3E,5Z)-dienoyl-CoA = a (2E,4E)-(5,6-saturated)-dienoyl-CoA
- ModelSEED rxn22966 (RXN-12520.c): trans-3-cis-5-dienoyl-CoA = TETRADEHYDROACYL-COA
- ModelSEED rxn22967 (RXN-12520.x): trans-3-cis-5-dienoyl-CoA = TETRADEHYDROACYL-COA
